Pathway figure: Cherry Polyphenol Extract Ameliorated Dextran Sodium Sulfate-Induced Ulcerative Colitis in Mice by Suppressing Wnt/Beta-Catenin Signaling Pathway
Paper: Cherry Polyphenol Extract Ameliorated Dextran Sodium Sulfate-Induced Ulcerative Colitis in Mice by Suppressing Wnt/β-Catenin Signaling Pathway. Fuhua Li, et al. Foods. 2022 Jan;11(1):49. PMC8750665, F10
Automatic matches of the figure's words to Homo sapiens gene names (unchecked): CTNNB1, APC, GSK3B, CCND1
Automatic matches of the figure's words to Mus musculus gene names (unchecked): Ctnnb1, Apc, Myc, Ccnd1

Caption: The simplified representation of Wnt/β-catenin signaling pathway.
